# Dolutegravir
KEGG drug group DG00667

Class:
Antiviral
DG03107  Anti-HIV agent
DG03135  HIV integrase inhibitor
Metabolizing enzyme substrate
DG01633  CYP3A/CYP3A4 substrate
DG02913  CYP3A4 substrate
DG02924  UGT substrate
DG03183  UGT1A1 substrate
Transporter inhibitor
DG02863  SLC22A2 inhibitor
DG02864  SLC47A1 inhibitor

Members:
D10066  Dolutegravir (USAN)
D10113  Dolutegravir sodium (JAN/USAN)  <JP/US>

Comment:
ATC code: J05AJ03
